Possible Homo sapiens genes, matched automatically to the figure's text: MAPK1, GRK5, MAPK14, PRKAR2A, ADCY3, PRKCB, PRKCI, GRK6, ADCY2, ADCY1, PRKAR1B, PRKAR1A, PRKCH, ADCY6, ADCY7, PRKCD, MAPK3, PRKCG, ADCY10, ARRB2, MAPK11, GNAL, GNAS, ADCY5, NFKB1, PRKCE, MAPK8, TNF, PRKACA, ADCY4, MAPK10, PRKD3, PRKCA, PRKCZ, PRKACB, MAPK13, ADCY8, PRKAR2B, MAPK9, PRKACG, MAPK12, ADCY9, PRKCQ

Caption: The presence of a β2-AR ligand during lipopolysaccharide (LPS) or phorbol 12-myristate 13-acetate (PMA)-induced macrophage activation causes reduced or increased production of TNF-α, IL-12 and nitric oxide respectively. The β2-AR-induced immunosuppression in LPS-treated macrophages is consistent with the activation of adenylyl cyclase (AC), and subsequently PKA. LPS promotes adenylyl cyclase activity, suppresses translocation of GRK2 to the membrane, and reduces the expression of GRKs 5 and 6. These LPS-induced effects are expected to increase β2-AR signaling via the cAMP-PKA canonical pathway. In contrast, the β2-AR-induced immune enhancement in PMA-treated macrophages is not consistent with receptor activation of the cAMP-PKA pathway. Instead, we propose that the responsible mechanism is a shift in receptor signaling from the canonical to the non-canonical pathway.
Paper: Molecular Mechanisms Underlying β-Adrenergic Receptor-Mediated Cross-Talk between Sympathetic Neurons and Immune Cells. Dianne Lorton, et al. Int J Mol Sci. 2015 Mar;16(3):5635-5665. PMC4394497, F8
Pathway figure: Presence of a B2-AR ligand during lipopolysaccharide (LPS) or phorbol 12-myristate 13-acetate (PMA)-induced macrophage activation causes reduced or increased production of TNFA, IL-12 and nitric oxide respectively
